Caption: Membrane alterations caused by cryopreservation. The cryopreservation process can cause alterations of the cellular membrane and specific changes in phospholipid organization and bilayer integrity, as well as modifications of the membrane ultrastructure. The oxidative damage of membrane lipids caused by reactive oxygen species (ROS) overproduction is a key underlying event in cellular damage consequent to cryopreservation. An excess of free radicals can derive, for example, from the Fenton reaction or other cellular oxidative stress processes that ultimately sustain lipid peroxidation and membrane impairment. These include an excess of Ca2+ influx into the cytoplasm from the extracellular environment and from the endoplasmic reticulum. Moreover, oxidative stress induces a rapid depolarization of the inner mitochondrial membrane potential and subsequent impairment of oxidative phosphorylation, as well as the release of cytochrome c, which is a main trigger of the intrinsic pathway of apoptotic cell death. Membrane lipid peroxidation may lead to the formation of eicosanoids associated with ferroptotic signaling. Ferroptosis is an iron-dependent cell death program that is prevented by the activity of glutathione peroxidase 4 (GPx4) [].
Paper: Natural Cryoprotective and Cytoprotective Agents in Cryopreservation: A Focus on Melatonin. Giada Marcantonini, et al. Molecules. 2022 May;27(10):3254. PMC9145333, F1
Pathway figure: Natural Cryoprotective and Cytoprotective Agents in Cryopreservation: A Focus on Melatonin
